2-naphthoylethyltrimethylammonium
Rattus norvegicus, Comparative Toxicogenomics Database, MeSH C055734

2-naphthoylethyltrimethylammonium results in decreased activity of protein:
- Cmklr1 (PMID 34398343)

Interactions in context:
- 2-naphthoylethyltrimethylammonium inhibits the reaction [RARRES2 protein results in decreased expression of CD163 protein] (PMID 34398343)
- 2-naphthoylethyltrimethylammonium inhibits the reaction [RARRES2 protein results in increased expression of CD80 protein] (PMID 34398343)
- 2-naphthoylethyltrimethylammonium inhibits the reaction [RARRES2 protein results in increased expression of CD86 protein] (PMID 34398343)
- 2-naphthoylethyltrimethylammonium inhibits the reaction [RARRES2 protein results in increased expression of CEBPA protein] (PMID 34398343)
- 2-naphthoylethyltrimethylammonium inhibits the reaction [RARRES2 protein results in increased expression of CMKLR1 protein] (PMID 34398343)
- 2-naphthoylethyltrimethylammonium inhibits the reaction [RARRES2 protein results in increased expression of EDN1 protein] (PMID 34398343)
- 2-naphthoylethyltrimethylammonium inhibits the reaction [RARRES2 protein results in decreased expression of EDNRB protein] (PMID 34398343)
- 2-naphthoylethyltrimethylammonium inhibits the reaction [RARRES2 protein results in increased expression of FLT1 protein modified form] (PMID 34398343)
- 2-naphthoylethyltrimethylammonium inhibits the reaction [RARRES2 protein results in decreased secretion of IL10 protein] (PMID 34398343)
- 2-naphthoylethyltrimethylammonium inhibits the reaction [RARRES2 protein results in increased secretion of [IL12A protein binds to IL12B protein]] (PMID 34398343)
- 2-naphthoylethyltrimethylammonium inhibits the reaction [RARRES2 protein results in increased secretion of IL6 protein] (PMID 34398343)
- 2-naphthoylethyltrimethylammonium inhibits the reaction [RARRES2 protein results in increased expression of IRF8 protein] (PMID 34398343)
- 2-naphthoylethyltrimethylammonium inhibits the reaction [RARRES2 protein results in decreased expression of MRC1 protein] (PMID 34398343)
- 2-naphthoylethyltrimethylammonium inhibits the reaction [RARRES2 protein results in decreased expression of VEGFA protein] (PMID 34398343)
- 2-naphthoylethyltrimethylammonium inhibits the reaction [RARRES2 protein results in increased secretion of TNF protein] (PMID 34398343)

Effects on cell and tissue processes:
- 2-naphthoylethyltrimethylammonium inhibits the reaction [RARRES2 protein results in increased activation of protein kinase B activity], in Placenta (PMID 34398343)
- 2-naphthoylethyltrimethylammonium inhibits the reaction [RARRES2 protein results in increased positive regulation of macrophage activation], in Placenta (PMID 34398343)
- 2-naphthoylethyltrimethylammonium inhibits the reaction [[RARRES2 protein results in increased positive regulation of macrophage activation] which results in decreased expression of CD163 protein], in Placenta (PMID 34398343)
- 2-naphthoylethyltrimethylammonium inhibits the reaction [[RARRES2 protein results in increased positive regulation of macrophage activation] which results in decreased expression of MRC1 protein], in Placenta (PMID 34398343)
- 2-naphthoylethyltrimethylammonium inhibits the reaction [[RARRES2 protein results in increased positive regulation of macrophage activation] which results in increased expression of CD80 protein], in Placenta (PMID 34398343)
- 2-naphthoylethyltrimethylammonium inhibits the reaction [[RARRES2 protein results in increased positive regulation of macrophage activation] which results in increased expression of CD86 protein], in Placenta (PMID 34398343)
